MNXR168090: oleoyl-[acyl-carrier-protein] hydrolase

Reaction: hexadecanoate + holo-[ACP] = hexadecanoyl-[ACP] + H2O
Not balanced or not checked.
EC numbers: 3.1.2.14 (oleoyl-[acyl-carrier-protein] hydrolase)

The same reaction in each source database:
- Rhea 41932: hexadecanoyl-[ACP] + H2O = hexadecanoate + holo-[ACP] + H(+)
